EC 1.14.13.4: melilotate 3-monooxygenase (BRENDA)
Synonyms: 2-hydroxyphenylpropionate hydroxylase, 2-hydroxyphenylpropionic hydroxylase, melilotate hydroxylase, melilotic hydroxylase, oxygenase, melilotate 3-mono-
KEGG pathways: Microbial metabolism in diverse environments; Phenylalanine metabolism

Flashner, M.S.; Massey, V. Flavoprotein oxygenases (1974), Mol. Mech. Oxygen Activ. (Hayaishi, O., ed.) Academic Press, New York, , 245-283.
Organisms: Arthrobacter sp., Pseudomonas sp.
Reaction and mechanism: 3-(2-hydroxyphenyl)propanoate + NADH + H+ + O2 = 3-(2,3-dihydroxyphenyl)propanoate + NAD+ + H2O (mechanism) [Pseudomonas sp., Arthrobacter sp.]
Substrates and products: 3-(2-hydroxyphenyl)propanoate + NADH + O2 -> 3-(2,3-dihydroxyphenyl)propanoate + NAD+ + H2O [Pseudomonas sp., Arthrobacter sp.]
Cofactors: FAD (flavoprotein) [Pseudomonas sp., Arthrobacter sp.]; FAD (FAD: prosthetic group) [Pseudomonas sp., Arthrobacter sp.]; NADH [Pseudomonas sp., Arthrobacter sp.]
KM: 0.0013 mM for melilotate (overview) [Pseudomonas sp.]; 0.0047 mM for NADH (overview) [Pseudomonas sp.]; 0.05 mM for O2 (overview) [Pseudomonas sp.]
Subunits: tetramer [Pseudomonas sp.]
Molecular weight: 65000 Da [Arthrobacter sp.]; 238000-250000 Da [Pseudomonas sp.]

Levy, C.C. Melilotate hydroxylase. Purification of the enzyme and the nature of the prosthetic group (1967), J. Biol. Chem., 242, 747-753.
Organisms: Arthrobacter sp.
Substrates and products: 3-(2-hydroxyphenyl)propanoate + NADH + O2 -> 3-(2,3-dihydroxyphenyl)propanoate + NAD+ + H2O
Cofactors: FAD (flavoprotein); FAD (FAD: prosthetic group); NADH
Specific activity: 12.5 µmol/min/mg
Molecular weight: 65000 Da (sucrose density gradient centrifugation, gel filtration)
Temperature optimum: 30 °C (assay at)
Storage: -20°C, stable for 3 weeks, highly purified enzyme, concentrated by dialysis; -70°C, stable for 1 week

Strickland, S.; Massey, V. The purification and properties of the flavoprotein melilotate hydroxylase (1973), J. Biol. Chem., 248, 2944-2952.
Organisms: Pseudomonas sp.
Substrates and products: 3-(2-hydroxyphenyl)propanoate + NADH + O2 -> 3-(2,3-dihydroxyphenyl)propanoate + NAD+ + H2O
Cofactors: FAD (flavoprotein); FAD (1 mol FAD per protein of MW 65000); FAD (FAD: prosthetic group); NADH
Inhibitors (-): FeCl3
Specific activity: 35.3 µmol/min/mg
Subunits: tetramer (4 * 65000, SDS-PAGE)
Molecular weight: 65000 Da (4 * 65000, SDS-PAGE); 238000-250000 Da (gel filtration, ultracentrifugation)
Temperature optimum: 25 °C (assay at)
Oxidation stability: enzyme is rapidly reduced by irradiation with visible light in presence of EDTA or by dithionite

Levy, C.C.; Frost, P. The metabolism of coumarin by a microorganism. V. Melilotate hydroxylase (1966), J. Biol. Chem., 241, 997-1003.
Organisms: Arthrobacter sp.
Natural substrates and products: 3-(2-hydroxyphenyl)propanoate + NADH + O2 => 3-(2,3-dihydroxyphenyl)propanoate + NAD+ + H2O (i.e. melilotate, role in metabolism of coumarin)
Substrates and products: 3-(2-hydroxyphenyl)propanoate + NADH + O2 => 3-(2,3-dihydroxyphenyl)propanoate + NAD+ + H2O (i.e. melilotate, reversibility could not be demonstrated; product: reversibility could not be demonstrated); high specificity, low activity with 3-hydroxyphenylpropanoate with 20% of melilotate reduction, phenylpropanoate with 1-2% of meliotate reduction
Cofactors: FAD (flavoprotein); NADH
Inhibitors (-): 2,2'-dipyridyl; FeSO4; KCN; not inhibitory: iodoacetic acid, iodoacetamide; N-ethylmaleimide; p-chloromercuribenzoate
KM: 0.086 mM for melilotate; 0.091 mM for NADH
pH optimum: 7-7.5
pH range: 5-9 (at pH 5.0 and 9.0: about 30% of maximum activity)
Temperature optimum: 30 °C (assay at)
Storage: -20°C, stable for 1 week
Purification: partial
Renaturation: activity can be restored with FAD

Strickland, S.; Massey, V. The mechanism of action of the flavoprotein melilotate hydroxylase (1973), J. Biol. Chem., 248, 2953-2962.
Organisms: Pseudomonas sp.
Reaction and mechanism: 3-(2-hydroxyphenyl)propanoate + NADH + H+ + O2 = 3-(2,3-dihydroxyphenyl)propanoate + NAD+ + H2O (mechanism)
Substrates and products: 3-(2-hydroxyphenyl)propanoate + NADH + O2 -> 3-(2,3-dihydroxyphenyl)propanoate + NAD+ + H2O
Cofactors: FAD (flavoprotein); NADH
KM: 0.0013 mM for melilotate; 0.0047 mM for NADH; 0.05 mM for O2

Strickland, S.; Schopfer, L.M.; Massey, V. Kinetic and mechanistic studies on the reaction of melilotate hydroxylase with deuterated melilotate (1975), Biochemistry, 14, 2230-2235.
Organisms: Pseudomonas sp.
Reaction and mechanism: 3-(2-hydroxyphenyl)propanoate + NADH + H+ + O2 = 3-(2,3-dihydroxyphenyl)propanoate + NAD+ + H2O (mechanism)
Substrates and products: 3-(2-hydroxyphenyl)propanoate + NADH + O2 -> 3-(2,3-dihydroxyphenyl)propanoate + NAD+ + H2O
Cofactors: NADH

Schopfer, L.M.; Massey, V. Kinetic and mechanistic studies on the reduction of melilotate hydroxylase by reduced pyridine nucleotides (1979), J. Biol. Chem., 254, 10634-10643.
Organisms: Pseudomonas sp.
Reaction and mechanism: 3-(2-hydroxyphenyl)propanoate + NADH + H+ + O2 = 3-(2,3-dihydroxyphenyl)propanoate + NAD+ + H2O (mechanism)
Substrates and products: 3-(2-hydroxyphenyl)propanoate + NADH + O2 -> 3-(2,3-dihydroxyphenyl)propanoate + NAD+ + H2O
Cofactors: NADH
KM: 0.0027 mM for 3-(2-hydroxyphenyl)propanoate; 0.02 mM for O2 (stopped flow)
kcat: 3.87-4.48 s-1 for 3-(2-hydroxyphenyl)propanoate

Manstein, D.J.; Pai, E.F. Absolute stereochemistry of flavins in enzyme-catalyzed reactions (1986), Biochemistry, 25, 6807-6816.
Organisms: Pseudomonas sp.
Substrates and products: 3-(2-hydroxyphenyl)propanoate + NADH + O2 -> 3-(2,3-dihydroxyphenyl)propanoate + NAD+ + H2O
Cofactors: NADH (uses the re-face of the flavin ring)

You, K.S.; Arnold, L.J.; Kaplan, N.O. The stereospecificity of bacterial external flavoprotein monooxygenases for nicotinamide adenine dinucleotide (1977), Arch. Biochem. Biophys., 180, 550-554.
Organisms: Pseudomonas sp.
Substrates and products: 3-(2-hydroxyphenyl)propanoate + NADH + O2 -> 3-(2,3-dihydroxyphenyl)propanoate + NAD+ + H2O
Cofactors: NADH (A-stereospecificity)